The current model describing Tor pathway regulation of Gln3  dephosphorylation, localization, and activation of NCR-sensitive  transcription
Rapamycin-induced Gln3 Dephosphorylation Is Insufficient for Nuclear  Localization. Jennifer J. Tate, et al. J Biol Chem. 2009 Jan 23;284(4):2522-2534. PMC2629088, FIGURE 1

The current model describing Tor pathway regulation of Gln3 dephosphorylation, localization, and activation of NCR-sensitive transcription. The model incorporates conclusions drawn from multiple laboratories (, , , -). Green lines and arrows indicate positive regulation, whereas red lines and bars indicate negative regulation. Red and green letters indicate inactive and active forms of the proteins, respectively. Dashed lines indicate weak regulatory relationships. Pph21/22 indicates Pph21 or Pph22. The model is neither exhaustive, for example the Tip41 protein () is not described, nor does it present all contending views of some steps, for example those reported by Beck and Hall () versus Carvalho et al. () or Jacinto et al. () versus Jiang and Broach ().

Possible Homo sapiens genes, matched automatically to the figure's text: SLC6A1
